Type: complex
Organism: Homo sapiens

Targets:
- [this complex] up-regulates the quantity of potassium(1+) (small molecule) by relocalization. PMID 28842488
- [this complex] down-regulates the quantity of calcium(2+) (small molecule) by relocalization (indirect). PMID 35065096

Regulator: KATP channel
Identifier: SIGNOR-C274
Members: ABCC9, ABCC8, KCNJ11, KCNJ8